EC 2.8.2.14: bile-salt sulfotransferase (BRENDA) (part 1 of 3)
KEGG pathways: Steroid hormone biosynthesis

Protein:
- Mesocricetus auratus, Homo sapiens, Rattus norvegicus [Chen 1981, Obinata 1994, Chen 2005, Seely 2005, Echchgadda 2004, Kurogi 2011]
- Golden Syrian hamster; Mesocricetus auratus [Barnes 1982]
- Sprague-Dawley; Rattus norvegicus Sprague-Dawley [Kane 1991]
- Wistar; Rattus norvegicus Wistar [Barnes 1982]
- aging does not influence the response to the hormonal and xenobiotic signaling for enzyme Sult2A1 induction; Mus musculus [Seo 2007]
- guinea pig; Cavia porcellus [Chen 1981, Chen 1982]
- human; Homo sapiens [Loeoef 1978, Loeoef 1980, Chen 1981, Chen 1985]
- isoform SULT2A1; Homo sapiens [Stanley 2005]
- pig; Sus scrofa [Chen 1981]
- rabbit; Oryctolagus cuniculus [Chen 1981]
- rat; Rattus norvegicus [Chen 1977, Chen 1978, Chen 1981]
- rat; Holtzman Sprague-Dawley, Harlan Sprague-Dawley; Rattus norvegicus [Singer 1992]
- rat; Sprague-Dawley; Rattus norvegicus [Kane 1991]
- rat; Wistar; Rattus norvegicus [Barnes 1982]
- rat; white Sprague-Dawley; Rattus norvegicus [Obinata 1992]
- rhesus monkey; Macaca mulatta [Barnes 1986]
- shark; Heterodontus portusjacksoni [Macrides 1994]
- SULT2A1 (Q06520); Homo sapiens [Echchgadda 2007, Senggunprai 2009, Huang 2010, Bansal 2019]
- Sult2a8 (Q8BGL3); Mus musculus, Mus musculus SV/129 [Shimohira 2018, Dawson 2017, Feng 2017]

Reaction and mechanism:
- 3'-phosphoadenylyl sulfate + glycolithocholate = adenosine 3',5'-bisphosphate + glycolithocholate 3-sulfate (catalytic mechanism of SULT2A8); Mus musculus [Shimohira 2018]
- 3'-phosphoadenylyl sulfate + taurolithocholate = adenosine 3',5'-bisphosphate + taurolithocholate sulfate (catalytic mechanism of SULT2A8); Mus musculus [Shimohira 2018]

Natural substrates and products:
- activity of recombinant Sult2a8 confirms that the enzyme is a bile acid sulfotransferase with high activity toward 7alpha-hydroxylated bile acids such as taurocholic acid, cholic acid, taurochenodeoxycholic acid, chenodeoxycholic acid, tauro-alpha-muricholic acid, and alpha-muricholic acid, but little activity toward bile acids lacking a 7alpha-hydroxy group, such as deoxycholic acid or lithocholic acid. Sult2a8 is highly specific for 7alpha-hydroxylated bile acids/salts and exhibits little or no ability to sulfonate other prototypic SULT substrates, including steroids (androsterone, DHEA, prenenolone, and cholesterol), phenols, catecholamines, or thyroid hormones; Mus musculus [Dawson 2017]
- is a target for transcriptional induction by the vitamin D receptor; Homo sapiens, Rattus norvegicus [Echchgadda 2004]
- 3'-phosphoadenylyl sulfate + 1-naphthol -> adenosine 3',5'-bisphosphate + 1-naphthyl sulfate; Homo sapiens [Senggunprai 2009]
- 3'-phosphoadenylyl sulfate + 3,4-dihydroxyphenylacetic acid -> adenosine 3',5'-bisphosphate + ?; Homo sapiens [Senggunprai 2009]
- 3'-phosphoadenylyl sulfate + 4-nitrophenol -> adenosine 3',5'-bisphosphate + 4-nitrophenyl sulfate; Homo sapiens [Senggunprai 2009]
- 3'-phosphoadenylyl sulfate + alpha-muricholic acid -> adenosine 3',5'-bisphosphate + alpha-muricholate 3-sulfate; Mus musculus, Mus musculus SV/129 [Dawson 2017, Feng 2017]
- 3'-phosphoadenylyl sulfate + beta-estradiol -> adenosine 3',5'-bisphosphate + beta-estradiol 3-sulfate; Homo sapiens [Senggunprai 2009]
- 3'-phosphoadenylyl sulfate + beta-muricholic acid -> adenosine 3',5'-bisphosphate + beta-muricholate 3-sulfate (low activity); Mus musculus, Mus musculus SV/129 [Feng 2017]
- 3'-phosphoadenylyl sulfate + chenodeoxycholic acid -> adenosine 3',5'-bisphosphate + chenodeoxycholate 3-sulfate; Mus musculus, Mus musculus SV/129 [Shimohira 2018, Dawson 2017, Feng 2017]
- 3'-phosphoadenylyl sulfate + cholic acid -> adenosine 3',5'-bisphosphate + cholate 3-sulfate; Mus musculus, Mus musculus SV/129 [Dawson 2017, Feng 2017]
- 3'-phosphoadenylyl sulfate + cholic acid -> adenosine 3',5'-bisphosphate + cholate 3-sulfate (high activity); Mus musculus [Shimohira 2018]
- 3'-phosphoadenylyl sulfate + dehydroepiandrosterone -> adenosine 3',5'-bisphosphate + ?; Homo sapiens [Senggunprai 2009]
- 3'-phosphoadenylyl sulfate + dehydroepiandrosterone -> adenosine 3',5'-bisphosphate + dehydroepiandrosterone 3-sulfate; Homo sapiens [Bansal 2019]
- 3'-phosphoadenylyl sulfate + desipramine -> adenosine 3',5'-bisphosphate + ?; Homo sapiens [Senggunprai 2009]
- 3'-phosphoadenylyl sulfate + glycochenodeoxycholic acid -> adenosine 3',5'-bisphosphate + glycochenodeoxycholate 3-sulfate; Mus musculus [Feng 2017]
- 3'-phosphoadenylyl sulfate + glycocholic acid -> adenosine 3',5'-bisphosphate + glycocholate 3-sulfate; Mus musculus [Feng 2017]
- 3'-phosphoadenylyl sulfate + glycocholic acid -> adenosine 3',5'-bisphosphate + glycocholate 3-sulfate (high activity); Mus musculus [Shimohira 2018]
- 3'-phosphoadenylyl sulfate + glycolithocholate -> adenosine 3',5'-bisphosphate + glycolithocholate 3-sulfate (the enzyme mediates catalytic conversion of hydroxysteroids, bile acids, and certain clinical drugs to water-soluble sulfated metabolites); Homo sapiens [Echchgadda 2007]
- 3'-phosphoadenylyl sulfate + glycolithocholic acid -> adenosine 3',5'-bisphosphate + glycolithocholate 3-sulfate; Homo sapiens [Bansal 2019]
- 3'-phosphoadenylyl sulfate + L-triiodothyronine -> adenosine 3',5'-bisphosphate + ?; Homo sapiens [Senggunprai 2009]
- 3'-phosphoadenylyl sulfate + lithocholic acid -> adenosine 3',5'-bisphosphate + lithocholate 3-sulfate; Homo sapiens [Bansal 2019]
- 3'-phosphoadenylyl sulfate + tauro-alpha-muricholic acid -> adenosine 3',5'-bisphosphate + tauro-alpha-muricholate 3-sulfate; Mus musculus [Dawson 2017]
- 3'-phosphoadenylyl sulfate + taurochenodeoxycholic acid -> adenosine 3',5'-bisphosphate + taurochenodeoxycholate 3-sulfate; Mus musculus [Shimohira 2018, Dawson 2017, Feng 2017]
- 3'-phosphoadenylyl sulfate + taurocholic acid -> adenosine 3',5'-bisphosphate + taurocholate 3-sulfate; Mus musculus [Dawson 2017, Feng 2017]
- 3'-phosphoadenylyl sulfate + taurocholic acid -> adenosine 3',5'-bisphosphate + taurocholate 3-sulfate (best substrate); Mus musculus [Shimohira 2018]
- 3'-phosphoadenylyl sulfate + taurolithocholate -> adenosine 3',5'-bisphosphate + taurolithocholate sulfate; Rattus norvegicus, Cavia porcellus [Chen 1977, Chen 1981, Chen 1982]
- 3'-phosphoadenylyl sulfate + taurolithocholate -> adenosine 3',5'-bisphosphate + taurolithocholate sulfate (alternate pathway of bile acid synthesis); Rattus norvegicus, Rattus norvegicus Sprague-Dawley [Kane 1991]
- 3'-phosphoadenylyl sulfate + taurolithocholate -> adenosine 3',5'-bisphosphate + taurolithocholate sulfate (sulfation of hepatotoxic monohydroxy bile salts as important detoxification mechanism to avoid hepatic damages by the substrates, protective mechanism against accumulation of hepatotoxic bile salts); Rattus norvegicus [Chen 1978, Singer 1992]
- 3'-phosphoadenylyl sulfate + taurolithocholic acid -> adenosine 3',5'-bisphosphate + taurolithocholate 3-sulfate; Homo sapiens [Bansal 2019]
- 3'-phosphoadenylyl sulfate + ursodeoxycholic acid -> adenosine 3',5'-bisphosphate + ursodeoxycholate 3-sulfate; Mus musculus [Shimohira 2018]
- 3'-phosphoadenylyl sulfate + xanthurenic acid -> adenosine 3',5'-bisphosphate + ?; Homo sapiens [Senggunprai 2009]
- 3'-phosphoadenylylsulfate + chenodeoxycholic acid -> adenosine 3',5'-bisphosphate + ?; Homo sapiens [Huang 2010]
- 3'-phosphoadenylylsulfate + cholic acid -> adenosine 3',5'-bisphosphate + ? (lowest affinity to sulfation by SULT2A1); Homo sapiens [Huang 2010]
- 3'-phosphoadenylylsulfate + dehydroepiandrosterone -> adenosine 3',5'-bisphosphate + ?; Homo sapiens [Huang 2010]
- 3'-phosphoadenylylsulfate + dehydroepiandrosterone -> adenosine 3',5'-bisphosphate + androst-5-en-17-one 3-sulfate (transcriptional regulation of dehydroepiandrosterone sulfotransferase (SULT2A1) by estrogen-related receptor alpha); Homo sapiens [Seely 2005]
- 3'-phosphoadenylylsulfate + deoxycholic acid -> adenosine 3',5'-bisphosphate + ?; Homo sapiens [Huang 2010]
- 3'-phosphoadenylylsulfate + lithocholic acid -> adenosine 3',5'-bisphosphate + ? (highest affinity to sulfation by SULT2A1); Homo sapiens [Huang 2010]
- 3'-phosphoadenylylsulfate + ursodeoxycholic acid -> adenosine 3',5'-bisphosphate + ?; Homo sapiens [Huang 2010]

Substrates and products:
- 5-cholenic acid-3-beta-ol and 5-beta-cholanic acid-3-beta-ol (isolithocholate) are no substrates; Rattus norvegicus [Chen 1978]
- mouse SULT2A8 displays 7alpha-hydroxyl bile acid-preferring activity and is likely responsible for the production of bile acid-7-O-sulfates. SULT2A8 exhibits the highest substrate affinity and catalytic activity toward cholic acid among other 7alpha-hydroxyl bile acids. No activity with deoxycholic acid, pregnenolone, and dehydroepiandrosterone; Mus musculus [Shimohira 2018]
- no activity with cholate, glycine conjugated cholate and taurine conjugated cholate; Homo sapiens [Huang 2010]
- no activity with glycocholic acid, taurocholic acid, and cholic acid; Homo sapiens [Kurogi 2011]
- no bile salt disulfate formation detected; Homo sapiens [Loeoef 1980]
- purified enzyme displays no activity toward estrone, testosterone, or phenol; Homo sapiens [Chen 1985]
- purified enzyme does not react with estrone or dihydroepiandrosterone; Rattus norvegicus [Chen 1978]
- purified enzyme does not react with estrone, estradiol, testosterone, dehydroepiandrosterone, cholesterol, or cortisol; Rattus norvegicus [Chen 1981]
- purified enzyme does not react with estrone, estradiol, testosterone, dehydroepiandrosterone, cholesterol, phenol, tyramine, and serotonin; Cavia porcellus [Chen 1982]
- rate of sulfation is higher with conjugated bile salts than with unconjugated; Rattus norvegicus [Chen 1977]
- recombinant His-tagged mL-STL protein preferentially catalyzes primary bile acid substrates. Low mL-STL-mediated SULT activity is observed with beta-muricholic acid (beta-MCA), and ursodeoxycholic acid (UDCA), whereas very low activity is observed in omega-muricholic (omega-MCA), deoxycholic acid, lithocholic acid, taurolithocholic acid sodium salt, androsterone, dehydroepiandrosterone (DHEA), pregnenolone, cholesterol, 22(S)-hydroxycholesterol, 22(R)-hydroxycholesterol, and corticosterone, substrate specificity, overview. His-tagged mL-STL protein displays relatively low substrate specificity toward the SULT1 prototype substrates examined; Mus musculus, Mus musculus SV/129 [Feng 2017]
- 3'-phosphoadenosine-5'-phosphosulfate + oestrone -> adenosine 3',5'-bisphosphate + estrone sulfate; Homo sapiens [Loeoef 1980]
- 3'-phosphoadenylyl sulfate + (S)-dehydroepiandrosterone -> adenosine 3',5'-bisphosphate + (S)-dehydroepiandrosterone 3-sulfate; Homo sapiens [Bansal 2019]
- 3'-phosphoadenylyl sulfate + 3alpha-7alpha-chenodeoxycholic acid -> ?; Homo sapiens [Chen 1985]
- 3'-phosphoadenylyl sulfate + glycolithocholate -> adenosine 3',5'-bisphosphate + glycolithocholate 3-sulfate; Homo sapiens [Echchgadda 2007]
- 3'-phosphoadenylyl sulfate + isolithocholic acid -> adenosine 3',5'-bisphosphate + isolithocholate sulfate (5beta-cholanoic acid-3beta-ol); Cavia porcellus [Chen 1982]
- 3'-phosphoadenylyl sulfate + taurolithocholate -> adenosine 3',5'-bisphosphate + taurolithocholate sulfate; Rattus norvegicus, Rattus norvegicus Sprague-Dawley [Chen 1978, Kane 1991, Singer 1992]
- 3'-phosphoadenylyl sulfate + ursodeoxycholic acid -> adenosine 3',5'-bisphosphate + ursodeoxycholate 3-sulfate (low activity); Mus musculus [Feng 2017]
- 3'-phosphoadenylyl-sulfate + 3alpha,7alpha,12alpha-cholic acid -> adenosine 3',5'-bisphosphate + 3alpha,7alpha,12alpha-cholic acid sulfate; Homo sapiens [Chen 1985]
- 3'-phosphoadenylyl-sulfate + 3beta-hydroxy 5-cholenoate -> adenosine 3',5'-bisphosphate + 3beta-hydroxy 5-cholenoate monosulfate (isoenzyme BSS I); Rattus norvegicus, Rattus norvegicus Sprague-Dawley [Kane 1991]
- 3'-phosphoadenylyl-sulfate + 5-cholenic acid-3beta-ol -> adenosine 3',5'-bisphosphate + 5-cholenic acid-3-beta-ol sulfate; Cavia porcellus, Homo sapiens [Chen 1982, Chen 1985]
- 3'-phosphoadenylyl-sulfate + 5alpha-cholanoic acid-3beta-ol -> adenosine 3',5'-bisphosphate + 5alpha-cholanic acid-3beta-ol sulfate; Cavia porcellus [Chen 1982]
- 3'-phosphoadenylyl-sulfate + 5beta-scymnol -> adenosine 3',5'-bisphosphate + 5beta-scymnol sulfate (bile steroid); Heterodontus portusjacksoni [Macrides 1994]
- 3'-phosphoadenylyl-sulfate + allocholate -> adenosine 3',5'-bisphosphate + ?; Homo sapiens [Kurogi 2011]
- 3'-phosphoadenylyl-sulfate + chenodeoxycholate -> adenosine 3',5'-bisphosphate + ?; Homo sapiens [Kurogi 2011, Huang 2010]
- 3'-phosphoadenylyl-sulfate + chenodeoxycholate -> adenosine 3',5'-bisphosphate + chenodeoxycholate 7-sulfate; Rattus norvegicus, Homo sapiens [Chen 1978, Kane 1991, Obinata 1994]
- 3'-phosphoadenylyl-sulfate + chenodeoxycholate -> adenosine 3',5'-bisphosphate + chenodeoxycholate 7-sulfate (sulfation at the 7-OH position); Homo sapiens [Loeoef 1980]
- 3'-phosphoadenylyl-sulfate + cholic acid -> adenosine 3',5'-bisphosphate + cholic acid sulfate; Homo sapiens, Rattus norvegicus [Chen 1985, Kane 1991, Obinata 1994]
- 3'-phosphoadenylyl-sulfate + dehydroepiandrosterone -> adenosine 3',5'-bisphosphate + ?; Homo sapiens [Huang 2010]
- 3'-phosphoadenylyl-sulfate + dehydroepiandrosterone -> adenosine 3',5'-bisphosphate + dehydroepiandrosterone sulfate; Homo sapiens [Loeoef 1980]
- 3'-phosphoadenylyl-sulfate + deoxycholate -> adenosine 3',5'-bisphosphate + ?; Homo sapiens [Kurogi 2011, Huang 2010]
- 3'-phosphoadenylyl-sulfate + deoxycholate -> adenosine 3',5'-bisphosphate + deoxycholate 12-sulfate; Rattus norvegicus [Kane 1991]
- 3'-phosphoadenylyl-sulfate + deoxycholate -> adenosine 3',5'-bisphosphate + deoxycholate 12-sulfate (sulfation at the 12-OH position); Homo sapiens [Loeoef 1980]
- 3'-phosphoadenylyl-sulfate + glycine conjugated chenodeoxycholate -> adenosine 3',5'-bisphosphate + ?; Homo sapiens [Huang 2010]
- 3'-phosphoadenylyl-sulfate + glycine conjugated deoxycholate -> adenosine 3',5'-bisphosphate + ?; Homo sapiens [Huang 2010]
- 3'-phosphoadenylyl-sulfate + glycine conjugated lithocholate -> adenosine 3',5'-bisphosphate + ?; Homo sapiens [Huang 2010]
- 3'-phosphoadenylyl-sulfate + glycine conjugated ursodeoxycholate -> adenosine 3',5'-bisphosphate + ?; Homo sapiens [Huang 2010]
- 3'-phosphoadenylyl-sulfate + glycochenodeoxycholate -> adenosine 3',5'-bisphosphate + ?; Homo sapiens [Kurogi 2011]
- 3'-phosphoadenylyl-sulfate + glycochenodeoxycholate -> adenosine 3',5'-bisphosphate + glycochenodeoxycholate monosulfate; Rattus norvegicus, Mesocricetus auratus, Rattus norvegicus Wistar, Cavia porcellus, Homo sapiens [Chen 1978, Barnes 1982, Chen 1982, Chen 1985]
- 3'-phosphoadenylyl-sulfate + glycocholate -> adenosine 3',5'-bisphosphate + glycocholate 3-sulfate; Rattus norvegicus, Cavia porcellus [Chen 1978, Chen 1982]
- 3'-phosphoadenylyl-sulfate + glycolithocholate -> adenosine 3',5'-bisphosphate + glycolithocholate 3-sulfate; Rattus norvegicus, Homo sapiens, Cavia porcellus, Mesocricetus auratus, Rattus norvegicus Wistar, Macaca mulatta, Rattus norvegicus Sprague-Dawley [Chen 1978, Loeoef 1978, Loeoef 1980, Chen 1981, Barnes 1982, Chen 1982, Chen 1985, Barnes 1986, Kane 1991, Singer 1992, Obinata 1994]
- 3'-phosphoadenylyl-sulfate + hyodeoxycholate -> adenosine 3',5'-bisphosphate + ?; Homo sapiens [Kurogi 2011]
- 3'-phosphoadenylyl-sulfate + lithocholate -> adenosine 3',5'-bisphosphate + ? (best substrate); Homo sapiens [Kurogi 2011]
- 3'-phosphoadenylyl-sulfate + lithocholate -> adenosine 3',5'-bisphosphate + ? (highest affinity substrate); Homo sapiens [Huang 2010]
- 3'-phosphoadenylyl-sulfate + lithocholate -> adenosine 3',5'-bisphosphate + lithocholate 3-sulfate; Rattus norvegicus, Homo sapiens, Cavia porcellus, Mesocricetus auratus, Rattus norvegicus Sprague-Dawley [Chen 1977, Chen 1978, Loeoef 1978, Chen 1981, Chen 1982, Chen 1985, Kane 1991, Obinata 1994]
- 3'-phosphoadenylyl-sulfate + petromyzonol -> adenosine 3',5'-bisphosphate + ?; Homo sapiens [Kurogi 2011]
- 3'-phosphoadenylyl-sulfate + phenol -> adenosine 3',5'-bisphosphate + phenyl sulfate; Homo sapiens [Loeoef 1980]
- 3'-phosphoadenylyl-sulfate + taurine conjugated chenodeoxycholate -> adenosine 3',5'-bisphosphate + ?; Homo sapiens [Huang 2010]
- 3'-phosphoadenylyl-sulfate + taurine conjugated deoxycholate -> adenosine 3',5'-bisphosphate + ?; Homo sapiens [Huang 2010]
- 3'-phosphoadenylyl-sulfate + taurine conjugated lithocholate -> adenosine 3',5'-bisphosphate + ?; Homo sapiens [Huang 2010]
- 3'-phosphoadenylyl-sulfate + taurine conjugated ursodeoxycholate -> adenosine 3',5'-bisphosphate + ?; Homo sapiens [Huang 2010]
- 3'-phosphoadenylyl-sulfate + taurochenodeoxycholate -> adenosine 3',5'-bisphosphate + ?; Homo sapiens [Kurogi 2011]
- 3'-phosphoadenylyl-sulfate + taurochenodeoxycholate -> adenosine 3',5'-bisphosphate + taurochenodeoxycholate monosulfate + taurochenodeoxycholate disulfate; Rattus norvegicus, Cavia porcellus [Chen 1978, Chen 1982]
- 3'-phosphoadenylyl-sulfate + taurocholate -> adenosine 3',5'-bisphosphate + taurocholate monosulfate + taurocholate disulfate + taurocholate trisulfate; Rattus norvegicus, Cavia porcellus [Chen 1978, Chen 1982]
- 3'-phosphoadenylyl-sulfate + ursodeoxycholate -> adenosine 3',5'-bisphosphate + ?; Homo sapiens [Kurogi 2011, Huang 2010]
- 3'-phosphoadenylyl-sulfate + ursodeoxycholate -> adenosine 3',5'-bisphosphate + ursodeoxycholate sulfate; Rattus norvegicus [Kane 1991]
- 3'-phosphoadenylylsulfate + dehydroepiandrosterone -> adenosine 3',5'-bisphosphate + ?; Homo sapiens [Chen 2005]
- 3'-phosphoadenylylsulfate + dehydroepiandrosterone -> adenosine 3',5'-bisphosphate + androst-5-en-17-one 3-sulfate; Homo sapiens [Seely 2005]
- 3'-phosphoadenylylsulfate + dehydroepiandrosterone -> adenosine 3',5'-bisphosphate + androst-5-en-17-one 3-sulfate (isoform SULT2A1); Homo sapiens [Stanley 2005]

Metals and ions:
- CaCl2 (activity 107%); Cavia porcellus [Chen 1982]
- Co2+; Homo sapiens, Rattus norvegicus [Chen 1981]
- Co2+ (isoenzyme BSS I activity enhanced, BSS II activity inhibited); Rattus norvegicus [Kane 1991]
- Co2+ (markedly activated by); Homo sapiens [Loeoef 1980]
- CuCl2 (activity 136%); Cavia porcellus [Chen 1982]
- CuSO4 (activity 107%); Cavia porcellus [Chen 1982]
- FeSO4 (activity 134%); Cavia porcellus [Chen 1982]
- KCl (activity 128%); Cavia porcellus [Chen 1982]
- LiCl (activity 108%); Cavia porcellus [Chen 1982]
- Mg2+; Rattus norvegicus, Cavia porcellus, Homo sapiens [Chen 1977, Chen 1981]
- Mg2+ (markedly activated by); Homo sapiens [Loeoef 1980]
- Mg2+ (no absolute requirement, stimulated by low concentrations below 2.0 mM); Macaca mulatta [Barnes 1986]
- Mg2+ (required); Mus musculus [Feng 2017]
- Mg2+ (required for activity); Cavia porcellus [Chen 1982]
- Mg2+ (the addition of 2 mM MgCl2 to the reaction causes a 20% increase in sulfation activity, whereas higher concentrations of Mg2+ inhibit enzyme activity); Homo sapiens [Huang 2010]
- Mg2+ (the presence of MgCl2 is not required for the SULT2A1 enzyme activity. However, the addition of 2 mM MgCl2 to the reaction causes a 20% increase in sulfation activity, whereas higher concentrations of Mg2+ inhibit SULT2A1 activity); Homo sapiens [Huang 2010]
- Mn2+; Homo sapiens [Chen 1981]
- Mn2+ (markedly activated by); Homo sapiens [Loeoef 1980]
- Zn2+ (isoenzyme BSS I activity enhanced, BSS II activity inhibited); Rattus norvegicus [Kane 1991]
- ZnSO4 (activity 111%); Cavia porcellus [Chen 1982]

Activators (+):
- constitutive androstane receptor (3.5fold induction of SULT2A1 mRNAs in human cell lines of enterohepatic origin, such as Caco-2 intestinal cells and HepG2 hepatoma cells transfected with the CAR plasmid); Homo sapiens [Echchgadda 2007]
- estrogen (isoenzyme BSS I is stimulated by); Rattus norvegicus [Kane 1991]
- pregnane X receptor (1.7fold induction of SULT2A1 mRNAs in human cell lines of enterohepatic origin, such as Caco-2 intestinal cells and HepG2 hepatoma cells transfected with the PXR plasmid); Homo sapiens [Echchgadda 2007]
- pregnenolone-16alpha-carbonitrile (aging does not change the induction of enzyme by synthetic steroid pregnenolone-16alpha-carbonitrile); Mus musculus [Seo 2007]
- vitamin D3 (aging does not change the induction of enzyme by hormonally active vitamin D3); Mus musculus [Seo 2007]

Inhibitors (-):
- EDTA and NaF exhibits slight inhibitory effect; Rattus norvegicus [Chen 1977]
- inhibition of human sulfotransferase 2A1-catalyzed sulfonation of lithocholic acid (LCA), glycolithocholic acid (GLCA), and taurolithocholic acid (TLCA) by selective estrogen receptor modulators and various analogs and metabolites. The triphenylethylene, benzothiophene, tetrahydronaphthalene, indole, and and benzopyran classes of selective estrogen receptor modulator (SERM) inhibit LCA, GLCA, and TLCA sulfonation, mode of inhibition, and MIC values, overview. Bazedoxifene and raloxifene are the most effective inhibitors of LCA, GLCA, and TLCA sulfonation, while tamoxifen is the least potent inhibitor. No inhibition by amoxicillin. The order of inhibition of LCA sulfonation by toremifene and its oxidative metabolites is N-desmethyl-4-hydroxytoremifene > 4-hydroxytoremifene > toremifene > N-desmethyltoremifene; Homo sapiens [Bansal 2019]
- no inhibition is observed with 0.1 mM phenol; Rattus norvegicus [Chen 1978]
- no significant substrate inhibition is detected in most compounds tested as the substrate concentrations increased from 0.01 to 0.1 mM; Mus musculus [Feng 2017]
- 2,6-Dichloro-4-nitrophenol (non-specific SULT inhibitor); Homo sapiens [Senggunprai 2009]
- 3-keto-5-beta-cholanoate (competitive inhibitor of glycolithocholate); Macaca mulatta [Barnes 1986]
- 3-ketolithocholate; Homo sapiens [Chen 1985]
- 3-ketolithocholate (isoenzyme BSS I completely inhibited, isoenzyme BSS II only 13%); Rattus norvegicus [Kane 1991]
- 4'-hydroxytoremifene; Homo sapiens [Bansal 2019]
- 4-hydroxytoremifene; Homo sapiens [Bansal 2019]
- 5,7-dichlorokynurenic acid; Homo sapiens [Senggunprai 2009]
- 7,12-diketochenodeoxycholate; Cavia porcellus [Chen 1982]
- 7-methoxylasofoxifene; Homo sapiens [Bansal 2019]
- acolbifene; Homo sapiens [Bansal 2019]
- adenosine-3',5'-diphosphate; Rattus norvegicus, Cavia porcellus, Homo sapiens [Chen 1977, Chen 1978, Chen 1981, Chen 1982, Chen 1985]
- arzoxifene (full mixed inhibition); Homo sapiens [Bansal 2019]
- ATP; Rattus norvegicus, Cavia porcellus [Chen 1978, Chen 1981, Chen 1982]
- bazedoxifene (full noncompetitive inhibition); Homo sapiens [Bansal 2019]
- bazedoxifene N-oxide; Homo sapiens [Bansal 2019]
- cis-4-(1,2,3,4-tetrahydro-6-methoxy-2-phenyl-1-naphthalenyl)phenol; Homo sapiens [Bansal 2019]
- clomifene (full competitive inhibition); Homo sapiens [Bansal 2019]
- Co2+ (isoenzyme BSS II); Rattus norvegicus [Kane 1991]
- Cu2+; Homo sapiens, Rattus norvegicus [Loeoef 1980, Chen 1981]
- Cu2+ (inhibits both isoenzymes, BSS I and BSS II); Rattus norvegicus [Kane 1991]
- des(1-azepanyl)ethylbazedoxifene; Homo sapiens [Bansal 2019]
- droloxifene (partial mixed inhibition); Homo sapiens [Bansal 2019]
- EDTA; Rattus norvegicus, Cavia porcellus [Chen 1978, Chen 1981, Chen 1982]
- Fe2+; Homo sapiens, Rattus norvegicus [Loeoef 1980, Chen 1981]
- gavestinel (i.e. 4,6-dichloro-3-[(1E)-3-oxo-3-(phenylamino)-1-propenyl]-1H-indole-2-carboxylic acid sodium salt); Homo sapiens [Senggunprai 2009]
- glycolithocholate; Homo sapiens [Chen 1985]
- glycolithocholic acid (substrate inhibition); Homo sapiens [Bansal 2019]
- iodoacetate; Rattus norvegicus, Cavia porcellus, Heterodontus portusjacksoni [Chen 1978, Chen 1981, Chen 1982, Macrides 1994]
- isolithocholate; Rattus norvegicus [Chen 1978]
- Kynurenic acid; Homo sapiens [Senggunprai 2009]
- L689,560 (i.e. trans-2-carboxy-5,7-dichloro-4-phenylaminocarboxylamino-1,2,3,4-tetrahydroquinoline); Homo sapiens [Senggunprai 2009]
- L701,324 (i.e. 7-chloro-4-hydroxy-3(3-phenoxy)phenyl-2(H)-quinolinone); Homo sapiens [Senggunprai 2009]
- lasofoxifene (full noncompetitive inhibition); Homo sapiens [Bansal 2019]
- lithocholic acid (substrate inhibition); Homo sapiens [Bansal 2019]
- Mefenamic acid; Homo sapiens [Senggunprai 2009]
- N-desmethyl-4-hydroxytoremifene; Homo sapiens [Bansal 2019]
- N-desmethyltoremifene; Homo sapiens [Bansal 2019]
- NaF; Rattus norvegicus, Cavia porcellus [Chen 1978, Chen 1982]
- nafoxidine; Homo sapiens [Bansal 2019]
- NaN3; Rattus norvegicus, Cavia porcellus [Chen 1978, Chen 1981, Chen 1982]
- ospemifene; Homo sapiens [Bansal 2019]
- p-chloromercuribenzoate; Rattus norvegicus, Cavia porcellus, Homo sapiens, Heterodontus portusjacksoni [Chen 1977, Chen 1978, Chen 1981, Chen 1982, Chen 1985, Macrides 1994]
- raloxifene (raloxifene is linked to the development of cholestasis, and it inhibits sulfotransferase 2A1 (SULT2A1)-catalyzed dehydroepiandrosterone (DHEA) sulfonation, full noncompetitive inhibition); Homo sapiens [Bansal 2019]
- tamoxifen (tamoxifen is linked to the development of cholestasis, and it inhibits sulfotransferase 2A1 (SULT2A1)-catalyzed dehydroepiandrosterone (DHEA) sulfonation); Homo sapiens [Bansal 2019]
- Taurodehydrocholate; Cavia porcellus [Chen 1982]
- taurolithocholic acid (substrate inhibition); Homo sapiens [Bansal 2019]
- toremifene; Homo sapiens [Bansal 2019]
- Zn2+; Homo sapiens [Loeoef 1980]
- Zn2+ (isoenzyme BSS II); Rattus norvegicus [Kane 1991]

References:
[Chen 1977] Chen, L.J.; Bolt, R.J.; Admirand, W.H. Enzymatic sulfation of bile salts. Partial purification and characterization of an enzyme from rat liver that catalyzes the sulfation of bile salts (1977), Biochim. Biophys. Acta, 480, 219-227.
[Chen 1978] Chen, L.J.; Imperato, T.J.; Bolt, R.J. Enzymatic sulfation of bile salts. II. Studies on bile salt sulfotranferase from rat kidney (1978), Biochim. Biophys. Acta, 522, 443-451.
[Loeoef 1978] Loeoef, L.; Wengle, B. Enzymatic sulphation of bile salts in human liver (1978), Biochim. Biophys. Acta, 530, 451-460.
[Loeoef 1980] Loeoef, L.; Hjerten, S. Partial purification of a human liver sulphotransferase active towards bile salts (1980), Biochim. Biophys. Acta, 617, 192-204.
[Chen 1981] Chen, L.J. Bile salt sulfotransferase (1981), Methods Enzymol., 77, 213-218.
[Barnes 1982] Barnes, S.; Spenney, J.G. Evidence for heterogeneity of hepatic bile salt sulfotransferases in female hamsters and rats (1982), Biochim. Biophys. Acta, 704, 353-360.
[Chen 1982] Chen, L.J. Bile salt sulfotransferase in guinea pig liver (1982), Biochim. Biophys. Acta, 717, 316-321.
[Chen 1985] Chen, L.J.; Segel, I.H. Purification and characterization of bile salt sulfotransferase from human liver (1985), Arch. Biochem. Biophys., 241, 371-379.
[Barnes 1986] Barnes, S.; Waldrop, R.; Crenshaw, J.; King, R.J.; Taylor, K.B. Evidence for an ordered reaction mechanism for bile salt:3phosphoadenosine-5-phosphosulfate:sulfotransferase from rhesus monkey liver that catalyzes the sulfation of the hepatotoxin glycolithocholate (1986), J. Lipid Res., 27, 1111-1123.
[Kane 1991] Kane, R.E.; Chen, L.J. Hepatic bile salt sulfotransferases in the rat: sulfation of 3beta-hydroxy-5-cholenoate during development (1991), J. Ped. Gastroent. Nutri., 12, 260-268.
[Obinata 1992] Obinata, K.; Carlstroem, K.; Hjelte, L.; Strandvik, B. The effect of essential fatty acid deficiency on hepatic bile salt sulfotransferase in rats (1992), J. Steroid Biochem. Mol. Biol., 42, 625-627.
[Singer 1992] Singer, S.S.; Dravis, D.; Henkels, K.; Trulzsch, D.V. Fatty acid binding protein inhibits glycolithocholate sulfation (1992), Biochem. Int., 27, 373-383.
[Macrides 1994] Macrides, T.A.; Faktor, D.A.; Kalafatis, N.; Amiet, R.G Enzymic sulfation of bile salts. Partial purification and characterization of an enzyme from the liver of the shark Heterodontus portusjacksoni that catalyzes the sulfation of the shark bile steroid 5beta-scymnol (1994), Comp. Biochem. Physiol. B, 107, 461-469.
[Obinata 1994] Obinata, K.; Nemeth, A.; Ellin, A.; Strandvik, B. Bile salt sulphotransferase activity in the liver of cholestatic infants (1994), Scand. J. Clin. Lab. Invest., 54, 285-290.
[Chen 2005] Chen, W.T.; Liu, M.C.; Yang, Y.S. Fluorometric assay for alcohol sulfotransferase (2005), Anal. Biochem., 339, 54-60.
[Seely 2005] Seely, J.; Amigh, K.S.; Suzuki, T.; Mayhew, B.; Sasano, H.; Giguere, V.; Laganiere, J.; Carr, B.R.; Rainey, W.E. Transcriptional regulation of dehydroepiandrosterone sulfotransferase (SULT2A1) by estrogen-related receptor alpha (2005), Endocrinology, 146, 3605-3613.
[Stanley 2005] Stanley, E.L.; Hume, R.; Coughtrie, M.W.H. Expression profiling of human fetal cytosolic sulfotransferases involved in steroid and thyroid hormone metabolism and in detoxification (2005), Mol. Cell. Endocrinol., 240, 32-42.
[Echchgadda 2004] Echchgadda, I.; Song, C.S.; Roy, A.K.; Chatterjee, B. Dehydroepiandrosterone sulfotransferase is a target for transcriptional induction by the vitamin D receptor (2004), Mol. Pharmacol., 65, 720-729.
[Seo 2007] Seo, Y.K.; Chung, Y.T.; Kim, S.; Echchgadda, I.; Song, C.S.; Chatterjee, B. Xenobiotic- and vitamin D-responsive induction of the steroid/bile acid-sulfotransferase Sult2A1 in young and old mice: the role of a gene enhancer in the liver chromatin (2007), Gene, 386, 218-223.
[Echchgadda 2007] Echchgadda, I.; Song, C.S.; Oh, T.; Ahmed, M.; De La Cruz, I.J.; Chatterjee, B. The xenobiotic-sensing nuclear receptors pregnane X receptor, constitutive androstane receptor, and orphan nuclear receptor hepatocyte nuclear factor 4alpha in the regulation of human steroid-/bile acid-sulfotransferase (2007), Mol. Endocrinol., 21, 2099-2111.
[Senggunprai 2009] Senggunprai, L.; Yoshinari, K.; Yamazoe, Y. Inhibitory effects of kynurenic acid, a tryptophan metabolite, and its derivatives on cytosolic sulfotransferases (2009), Biochem. J., 422, 455-462.
[Kurogi 2011] Kurogi, K.; Krasowski, M.D.; Injeti, E.; Liu, M.Y.; Williams, F.E.; Sakakibara, Y.; Suiko, M.; Liu, M.C. A comparative study of the sulfation of bile acids and a bile alcohol by the Zebra danio (Danio rerio) and human cytosolic sulfotransferases (SULTs) (2011), J. Steroid Biochem. Mol. Biol., 127, 307-314.
[Huang 2010] Huang, J.; Bathena, S.P.; Tong, J.; Roth, M.; Hagenbuch, B.; Alnouti, Y. Kinetic analysis of bile acid sulfation by stably expressed human sulfotransferase 2A1 (SULT2A1) (2010), Xenobiotica, 40, 184-194.
[Shimohira 2018] Shimohira, T.; Kurogi, K.; Liu, M.C.; Suiko, M.; Sakakibara, Y. The critical role of His48 in mouse cytosolic sulfotransferase SULT2A8 for the 7alpha-hydroxyl sulfation of bile acids (2018), Biosci. Biotechnol. Biochem., 82, 1359-1365 .
[Dawson 2017] Dawson, P.; Setchell, K. Will the real bile acid sulfotransferase please stand up? Identification of Sult2a8 as a major hepatic bile acid sulfonating enzyme in mice1 (2017), J. Lipid Res., 58, 1033-1035 .
[Feng 2017] Feng, L.; Yuen, Y.L.; Xu, J.; Liu, X.; Chan, M.Y.; Wang, K.; Fong, W.P.; Cheung, W.T.; Lee, S.S. Identification and characterization of a novel PPARalpha-regulated and 7alpha-hydroxyl bile acid-preferring cytosolic sulfotransferase mL-STL (Sult2a8) (2017), J. Lipid Res., 58, 1114-1131 .
[Bansal 2019] Bansal, S.; Lau, A.J. Inhibition of human sulfotransferase 2A1-catalyzed sulfonation of lithocholic acid, glycolithocholic acid, and taurolithocholic acid by selective estrogen receptor modulators and various analogs and metabolites (2019), J. Pharmacol. Exp. Ther., 369, 389-405 .